Relations of Homo sapiens TMPO in PhosphoSitePlus, through Pathway Commons

TMPO has its phosphorylation controlled by CDK1 [PMID 17924679, 18220336, 18234856, 18452278, 18669648, 18691976 and 26 more].